Regulator: SETD4 (SET domain containing 4)
Species: Homo sapiens
Database: CollecTRI2
Regulator class: transcription cofactor
Content: signed links from curated resources and from text mining of abstracts (ExTRI2); counts in brackets are statements of an increase or a decrease

Activated targets (10):
- XRCC6 (X-ray repair cross complementing 6): ExTRI2; PMID 35545041, 35854936
- CXCL10 (C-X-C motif chemokine ligand 10): ExTRI2; PMID 31376731
- IL6 (interleukin 6): ExTRI2 (3 up, 0 down); PMID 31376731
- DUSP1 (dual specificity phosphatase 1): ExTRI2; PMID 31376731
- TNF (tumor necrosis factor): ExTRI2 (2 up, 0 down); PMID 31376731
- CCL5 (C-C motif chemokine ligand 5): ExTRI2; PMID 31376731
- CCND1 (cyclin D1): ExTRI2; PMID 24738023
- IL10 (interleukin 10): ExTRI2; PMID 31376731
- IL1B (interleukin 1 beta): ExTRI2; PMID 31376731
- CCL2 (C-C motif chemokine ligand 2): ExTRI2; PMID 31376731

Repressed targets (1):
- NUPR1 (nuclear protein 1, transcriptional regulator): ExTRI2 (0 up, 3 down); PMID 37879429

Targets with no sign in the literature, given a positive sign by the database's default rules (9):
- E2F7 (E2F transcription factor 7): ExTRI2; PMID 33506343
- GATA4 (GATA binding protein 4): ExTRI2; PMID 33506343
- GLI2 (GLI family zinc finger 2): ExTRI2; PMID 33506343
- GREM2 (gremlin 2, DAN family BMP antagonist): ExTRI2; PMID 33506343
- MAP7 (microtubule associated protein 7): ExTRI2; PMID 33506343
- MX1 (MX dynamin like GTPase 1): ExTRI2; PMID 26374847
- NKX2-5 (NK2 homeobox 5): ExTRI2; PMID 33506343
- NR2F2 (nuclear receptor subfamily 2 group F member 2): ExTRI2; PMID 33506343
- SHOX2 (SHOX homeobox 2): ExTRI2; PMID 33506343
